Type: protein
Organism: Homo sapiens

Curated causal relations that act on it:
1. PRKCA (Protein kinase C alpha type) down-regulates [this protein] by phosphorylation at Ser711 (REFNSYGsRRGNDAV).
  Evidence (PMID 15636585; Homo sapiens, kidney): Irp1 ser-711 is a phosphorylation site, critical for regulation of rna-binding and aconitase activities.

Regulated entity: ACO1
Identifier: P21399
Protein name: Cytoplasmic aconitate hydratase